tetracycline polyketide synthase
EC 2.3.1.260
Class: Transferases > Acyltransferases > Transferring groups other than aminoacyl groups
Systematic name: malonyl-CoA:malonamoyl-[OxyC acyl-carrier protein] malonyltransferase

Reaction:
  malonamoyl-[OxyC acyl-carrier protein] + 8 malonyl-CoA = 18-carbamoyl-3,5,7,9,11,13,15,17-octaoxooctadecanoyl-[OxyC acyl-carrier protein] + 8 CO2 + 8 CoA

Reactions in KEGG:
  Malonamoyl-[acyl-carrier protein] + 8 Malonyl-CoA <=> 18-Carbamoyl-3,5,7,9,11,13,15,17-octaoxooctadecanoyl-[acp] + 8 CO2 + 8 CoA (R11516)

Substrates:
  malonamoyl-[OxyC acyl-carrier protein]; malonyl-CoA

Products:
  18-carbamoyl-3,5,7,9,11,13,15,17-octaoxooctadecanoyl-[OxyC acyl-carrier protein]; CO2; CoA

Pathways:
  Tetracycline biosynthesis (map00253)
  Biosynthesis of type II polyketide backbone (map01056)
  Metabolic pathways (map01100)
  Biosynthesis of secondary metabolites (map01110)

Comment:
  The synthesis, in the bacterium Streptomyces rimosus, of the tetracycline antibiotics core skeleton requires a minimal polyketide synthase (PKS) consisting of a ketosynthase (KS), a chain length factor (CLF), and an acyl-carrier protein (ACP). Initiation involves an amide-containing starter unit that becomes the C-2 amide that is present in the tetracycline compounds. Following the initiation, the PKS catalyses the iterative condensation of 8 malonyl-CoA molecules to yield the polyketide backbone of tetracycline. Throughout the proccess, the nascent chain is attached to the OxyC acyl-carrier protein.

Orthologs:
  minimal PKS chain-length factor (CLF/KS beta) (actI2, oxyB, K05552)
  minimal PKS ketosynthase (KS/KS alpha) (actI1, oxyA, K05551)

History:
  EC 2.3.1.260 created 2016

References:
  Thomas R and Williams DJ. Oxytetracycline biosynthesis: origin of the carboxamide substituent. J Chem Soc, Chem Commun 677-679 (1983)
  Zhang W et al. Engineered biosynthesis of a novel amidated polyketide, using the malonamyl-specific initiation module from the oxytetracycline polyketide synthase. Appl Environ Microbiol 72:2573-80 (2006) PMID:16597959
  Yu L et al. Oxytetracycline biosynthesis improvement in Streptomyces rimosus following duplication of minimal PKS genes. Enzyme Microb Technol 50:318-24 (2012) PMID:22500899
